A compound

## Properties
- Formula: C16H13F2N3O
- Exact mass: 301.1027
- Mol weight: 301.29

## Classification
- Pesticides > Pesticides > Fungicides > Conazole fungicides

The compound described above: Flutriafol
KEGG compound C18734

## Cross-references
- CAS: 76674-21-0
- PubChem: 124489408
- ChEBI: 81923
